Caption: Microarray analysis of the expression fold difference in TCA cycle and aspartate–malate shuttle enzymes between GLT1+/Gfap-GFP−/+ astrocytes (n = 6) and Thy1+ neurons (n = 3). The number- and color-coded circles indicate an enzyme (number) and the expression level (color) of that specific enzyme. The coding is indicated in the key; enzymes labeled “No difference” were not significantly different between astrocytes and neurons. “Up in astrocytes” and “Up in neurons” indicate a significantly increased fold difference (FD) in the gene expression in astrocytes relative to neurons and in neurons relative to astrocytes, respectively (unpaired two-sided Student's t test, corrected p < 0.05). a, Key to TCA cycle enzymes: 1, Cs; 2, Aco1 and Aco2; 3a, Idh3b and Idh3g; 3b, Idh3a; 4, Ogdh and Dlst; 5a, Suclg1 and Suclg2; 5b, Sucla2; 6a, Sdha and Sdhb; 6b, Sdhc; 6c, Sdhd; 7, Fh1; 8a, Mdh1; 8b, Mdh2; 9, Glud1; 10, Glul; 11, Gls; 12, Gad1; 14, Pcx; 15a, Me2; 15b, Mod1. b, Key to NADH shuttle pathway: 1, Got1; 2, Got2; 3, Mdh1; 4, Mdh2.
Paper: The Transcriptome and Metabolic Gene Signature of Protoplasmic Astrocytes in the Adult Murine Cortex. Ditte Lovatt, et al. J Neurosci. 2007 Nov 7;27(45):12255-12266. PMC6673251, F5
Pathway figure: Microarray analysis of the expression fold difference in TCA cycle and aspartate–malate shuttle enzymes between GLT1+/Gfap-GFP−/+ astrocytes (n = 6) and Thy1+ neurons (n = 3)
